Curated chemical-gene interactions, Comparative Toxicogenomics Database
Organism: Drosophila melanogaster

The compound results in increased expression of mRNA:
- Cat, Sod1 (PMID 29108774)

The compound results in decreased activity of protein:
- Cat (PMID 29108774)

Effects on cell and tissue processes:
- the compound results in increased glutathione transferase activity (PMID 29108774)
- the compound results in decreased locomotion involved in locomotory behavior (PMID 29108774)

Compound: diphenyldiselenide (MeSH C061132)
